A biosynthetic gene cluster
Organism: Streptomyces avermitilis (NCBI taxon 33903)
Biosynthetic class: other
Locus: AB070935.1
Annotation: completeness unknown, quality questionable.

Genes, in cluster order
- BAB69149.1: asnC-family transcriptional regulatory protein. predicted role: regulatory
- hpd (BAB69150.1): 4-hydroxyphenylpyruvate dioxygenase
- BAB69151.1: hypothetical protein. predicted role: other
- BAB69152.1: putative oxidoreductase. predicted role: other

References: PMID 11572948

This cluster makes ochronotic pigment (MIBiG BGC0000918).

Compounds
- ochronotic pigment